A KEGG ortholog group

Pathways:
- Ferroptosis (map04216)
- Alzheimer disease (map05010)
- Parkinson disease (map05012)

Diseases:
- Hypermanganesemia with dystonia (H01938)

Functional classification:
- KEGG Orthology (KO) > Brite Hierarchies > Protein families: signaling and cellular processes > Transporters
- Transporters > Solute carrier family (SLC) > SLC39: Metal ion transporter

The ortholog described above: solute carrier family 39 (zinc transporter), member 14
KEGG ortholog K14720
Symbol: SLC39A14, ZIP14

Genes in model organisms:
- Homo sapiens (human): SLC39A14
- Mus musculus (house mouse): Slc39a14
- Caenorhabditis elegans (nematode): zipt-15
- Rattus norvegicus (rat): Slc39a14
- Danio rerio (zebrafish): slc39a14

Cross-references:
- GO: 0005385
- TC: 2.A.5.4.5

References:
- Tuschl K et al. Mutations in SLC39A14 disrupt manganese homeostasis and cause childhood-onset parkinsonism-dystonia. Nat Commun 7:11601 (2016) doi:10.1038/ncomms11601
